MNXR111704: R08125

Reaction: D-glucose 6-phosphate (MNXM1364111) + L-lysine (MNXM1364268) = N(6)-(6-phospho-D-fructosyl)-L-lysine (MNXM1924) + H2O (WATER)
Mass and charge balanced.
EC numbers: 3.5; 3.5.-.-

The same reaction in each source database:
- KEGG R08125: Fructoselysine 6-phosphate + H2O <=> L-Lysine + D-Glucose 6-phosphate
- Rhea 28382: N(6)-(6-phospho-D-fructosyl)-L-lysine + H2O = D-glucose 6-phosphate + L-lysine
- SABIO-RK 15276: H2O + Fructoselysine 6-phosphate = Glucose 6-phosphate + Lysine
- ModelSEED rxn11511 (R08125): H2O + Fructoselysine 6-phosphate = L-Lysine + D-glucose-6-phosphate
